Thermodynamics of the reactions of phosphoacetylglucosamine mutase (EC 5.4.2.3), NIST TECRDB

N-acetyl-D-glucosamine 1-phosphate(aq) = N-acetyl-D-glucosamine 6-phosphate(aq)
  Reissig J.L.; J. Biol. Chem.; 219 753 (1956). Method: spectrophotometry. Buffer: Tris (0.033 mol dm-3) + acetate.
  - K' 6, T 310.15 K, pH 7.7, rating C